1-hydroxy-2-oxo-3,3-bis(2-aminoethyl)-1-triazene
Mus musculus, Comparative Toxicogenomics Database, MeSH C105351

1-hydroxy-2-oxo-3,3-bis(2-aminoethyl)-1-triazene results in increased phosphorylation of protein:
- Jun, Mapk8 (PMID 19768117)

1-hydroxy-2-oxo-3,3-bis(2-aminoethyl)-1-triazene results in increased expression of mRNA:
- Mt1, Mt2 (PMID 14617770)

1-hydroxy-2-oxo-3,3-bis(2-aminoethyl)-1-triazene results in increased degradation of protein:
- Mcl1 (PMID 19768117)

1-hydroxy-2-oxo-3,3-bis(2-aminoethyl)-1-triazene results in increased expression of:
- Pdx1 (PMID 26980118)

Interactions in context:
- BAK1 protein affects the susceptibility to 1-hydroxy-2-oxo-3,3-bis(2-aminoethyl)-1-triazene (PMID 19768117)
- BAX protein affects the susceptibility to 1-hydroxy-2-oxo-3,3-bis(2-aminoethyl)-1-triazene (PMID 19768117)
- CASP9 protein affects the susceptibility to 1-hydroxy-2-oxo-3,3-bis(2-aminoethyl)-1-triazene (PMID 19768117)
- pyrazolanthrone inhibits the reaction [1-hydroxy-2-oxo-3,3-bis(2-aminoethyl)-1-triazene results in increased phosphorylation of JUN protein] (PMID 19768117)
- MAP3K5 protein affects the reaction [1-hydroxy-2-oxo-3,3-bis(2-aminoethyl)-1-triazene results in increased degradation of MCL1 protein] (PMID 19768117)
- MAP3K5 protein affects the reaction [1-hydroxy-2-oxo-3,3-bis(2-aminoethyl)-1-triazene results in increased phosphorylation of MAPK8 protein] (PMID 19768117)
- MAP3K5 protein affects the susceptibility to 1-hydroxy-2-oxo-3,3-bis(2-aminoethyl)-1-triazene (PMID 19768117)
- MAPK8 protein affects the reaction [1-hydroxy-2-oxo-3,3-bis(2-aminoethyl)-1-triazene results in increased degradation of MCL1 protein] (PMID 19768117)
- N,N,N',N'-tetrakis(2-pyridylmethyl)ethylenediamine inhibits the reaction [1-hydroxy-2-oxo-3,3-bis(2-aminoethyl)-1-triazene results in increased expression of MT1 mRNA] (PMID 14617770)
- N,N,N',N'-tetrakis(2-pyridylmethyl)ethylenediamine inhibits the reaction [1-hydroxy-2-oxo-3,3-bis(2-aminoethyl)-1-triazene results in increased expression of MT2 mRNA] (PMID 14617770)

Effects on cell and tissue processes:
- 1-hydroxy-2-oxo-3,3-bis(2-aminoethyl)-1-triazene results in increased stem cell differentiation, in Embryonic Stem Cells (PMID 26980118)
